Type: synthetic organic

Targets:
1. KRAS [KRAS] (inhibitor, inhibition; pKd 12.6; human; PMID 41766690)
2. KRAS [KRAS] (inhibitor, inhibition; pIC50 8.0; human)

Ligand: divarasib